MNXR129771: cysteine synthase

Reaction: 5-Mercapto-2-nitrobenzoate + O-acetyl-L-serine = S-(3-Carboxy-4-nitrophenyl)-L-cysteine + acetate
Not balanced or not checked.
EC numbers: 2.5.1.47 (cysteine synthase)

The same reaction in each source database:
- SABIO-RK 10496: O-Acetyl-L-serine + 5-Mercapto-2-nitrobenzoate = Acetate + S-(3-Carboxy-4-nitrophenyl)-L-cysteine
